GABA-A receptor, alpha1-beta2-gamma2
Organism: Mus musculus
Complex Portal accession: CPX-2979
Also called: GABA-A receptor alpha1-beta2-gamma2; GABA-A (a1-b2-g2) receptor; GABRA1-GABRB2-GABRG2 receptor; Gamma-aminobutyric acid (GABA-A) receptor
Assembly: Heteropentamer

Ligand-gated chloride channel which acts as the main driver of fast inhibitory neurotransmission in the nervous system. GABA (CHEBI:16865), the major inhibitory neurotransmitter in the vertebrate brain, mediates neuronal inhibition by binding to the GABA/benzodiazepine receptor and opening a chloride ion-selective pore. GABA-A receptors assemble in specific combinations of receptor subunits from a pool of nineteen in a cell-type specific manner, giving rise to receptors with distinct distributions and functions in both physiological and disease states. Their many allosteric sites, which bind compounds with anticonvulsant, anti-anxiety, analgesic, sedative and anaesthetic properties make GABA-A receptors attractive drug targets. The alpha1-beta2-gamma2 conformation is thought to be the most common GABA-A receptor found in the brain. Also found in liver, smooth airways muscle and immune cells.

Properties: Receptor components comprise an extracellular domain (ECD) rich in beta-sheets, a transmembrane domain (TMD) consisting of four alpha helices, and two intracellular, unstructured loops; a short M1-2 and a longer M3-4 loop, connecting the alpha-helices. The ECDs harbor the sites for the natural agonist GABA and drugs, such as benzodiazepines, while the TMD hosts the binding site for allosteric modulators such as endogenous neurosteroids. The gamma2 subunit carries the benzodiazepine binding site.

Gene Ontology: gamma-aminobutyric acid signaling pathway (GO:0007214); benzodiazepine receptor activity (GO:0008503); GABA-A receptor complex (GO:1902711); GABA-A receptor activity (GO:0004890); chloride channel activity (GO:0005254)

Components:
1. Gabrg2 (Gamma-aminobutyric acid receptor subunit gamma-2, UniProt P22723), 1 copy
2. Gabra1 (Gamma-aminobutyric acid receptor subunit alpha-1, UniProt P62812), 2 copies
3. Gabrb2 (Gamma-aminobutyric acid receptor subunit beta-2, UniProt P63137), 2 copies

Ligands: Gamma-aminobutyric acid (CHEBI:16865)
Rhea reactions: RHEA:29823
ChEMBL targets: CHEMBL4296059
Evidence: biological system reconstruction evidence based on orthology evidence used in manual assertion (ECO:0005544)
References: PMID 34417930, PMID 18790874